EPHB4: innate immunity interactions
Curated in InnateDB. Organism: Homo sapiens.

- EPHB4 interacts with CCDC68 (physical association; CCDC68 dna). chromatin immunoprecipitation assay, epithelial cell, prostate cancer cell line, PMID 25724901
- EPHB4 interacts with ELAVL1 (physical association; EPHB4 rna). anti bait coimmunoprecipitation, epithelial cell, cervical cancer cell line, PMID 19322201
- EPHB4 interacts with GALNTL1 (physical association; GALNTL1 dna). chromatin immunoprecipitation assay, epithelial cell, prostate cancer cell line, PMID 25724901
- EPHB4 interacts with KPNA2 (physical association). coimmunoprecipitation, epithelial cell, prostate cancer cell line, PMID 25724901
- EPHB4 interacts with LEF1 (physical association; LEF1 dna). chromatin immunoprecipitation assay, epithelial cell, prostate cancer cell line, PMID 25724901
- EPHB4 interacts with PCDH20 (physical association; PCDH20 dna). chromatin immunoprecipitation assay, epithelial cell, prostate cancer cell line, PMID 25724901
- EPHB4 interacts with QRFPR (physical association; QRFPR dna). chromatin immunoprecipitation assay, epithelial cell, prostate cancer cell line, PMID 25724901